SINHCAFP2 (Homo sapiens): relations recorded in Comparative Toxicogenomics Database

SINHCAFP2 is affected by temozolomide [PMID 31758290].